iECs_1301: Alanine and Aspartate Metabolism
Organism: Escherichia coli O157:H7 str. Sakai
10 reactions and 13 genes.

reaction | equation | compartment | EC | gene rule | PMID
ALAR: Alanine racemase | L-Alanine ⇌ D-Alanine | cytosol | 5.1.1.1 | ECs1685 or ECs5035 | -
DAAD: D-Amino acid dehydrogenase | D-Alanine + Flavin adenine dinucleotide oxidized + H2O → Flavin adenine dinucleotide reduced + Ammonium + Pyruvate | cytosol | 1.4.99.1 | ECs1684 | -
ALATA_L: L-alanine transaminase | 2-Oxoglutarate + L-Alanine ⇌ L-Glutamate + Pyruvate | cytosol | 2.6.1.2 | ECs3174 or ECs3259 | -
ASPTA: Aspartate transaminase | 2-Oxoglutarate + L-Aspartate ⇌ L-Glutamate + Oxaloacetate | cytosol | 2.6.1.1 | ECs1011 | -
ASNNpp: L-asparaginase | L-Asparagine + H2O → L-Aspartate + Ammonium | periplasm | 3.5.1.38, 3.5.5.4, 3.5.1.1 | ECs3833 | -
VPAMTr_copy2: Valine-pyruvate aminotransferase | 3-Methyl-2-oxobutanoate + L-Alanine → Pyruvate + L-Valine | cytosol | 2.6.1.66 | ECs4455 | -
ASNN: L-asparaginase | L-Asparagine + H2O → L-Aspartate + Ammonium | cytosol | 3.5.1.38, 3.5.5.4, 3.5.1.1 | ECs2474 or iaaA | -
ASNS1: Asparagine synthase (glutamine-hydrolysing) | L-Aspartate + ATP + L-Glutamine + H2O → AMP + L-Asparagine + L-Glutamate + H+ + Diphosphate | cytosol | 6.3.5.4 | ECs0704 | -
ASNS2: Asparagine synthetase | L-Aspartate + ATP + Ammonium → AMP + L-Asparagine + H+ + Diphosphate | cytosol | 6.3.1.1, 6.3.5.4 | ECs4686 | -
ASPT: L-aspartase | L-Aspartate → Fumarate + Ammonium | cytosol | 4.3.1.1 | ECs5120 | -